Reaction: L-Dopachrome <=> 5,6-Dihydroxyindole + CO2
KEGG reaction R03674

## Equation
L-Dopachrome <=> 5,6-Dihydroxyindole + CO2

## Compounds
* CO2 (C00011, CO2)
* L-Dopachrome (C01693, C9H7NO4)
* 5,6-Dihydroxyindole (C05578, C8H7NO2)

## Substrate-product pairs
* L-Dopachrome / 5,6-Dihydroxyindole (RC00972)

## Pathways
* Tyrosine metabolism (map00350)
* Metabolic pathways (map01100)

## Comment
* spontaneous
